CDP-diacylglycerol--glycerol-3-phosphate 3-phosphatidyltransferase, mitochondrial (gene PGS1, UniProt Q2KJ28, BMDBP00078) (part 2 of 16)

Organism: Bos taurus

Pathways
Cardiolipin Biosynthesis CL(16:0/18:1(11Z)/22:5(4Z,7Z,10Z,13Z,16Z)/22:5(4Z,7Z,10Z,13Z,16Z)) (SMP0077391); Cardiolipin Biosynthesis CL(16:0/18:1(11Z)/22:5(4Z,7Z,10Z,13Z,16Z)/22:5(7Z,10Z,13Z,16Z,19Z)) (SMP0077392); Cardiolipin Biosynthesis CL(16:0/18:1(11Z)/22:5(7Z,10Z,13Z,16Z,19Z)/16:0) (SMP0077393); Cardiolipin Biosynthesis CL(16:0/18:1(11Z)/22:5(7Z,10Z,13Z,16Z,19Z)/18:1(11Z)) (SMP0077394); Cardiolipin Biosynthesis CL(16:0/18:1(11Z)/22:5(7Z,10Z,13Z,16Z,19Z)/18:1(9Z)) (SMP0077395); Cardiolipin Biosynthesis CL(16:0/18:1(11Z)/22:5(7Z,10Z,13Z,16Z,19Z)/22:5(4Z,7Z,10Z,13Z,16Z)) (SMP0077396); Cardiolipin Biosynthesis CL(16:0/18:1(11Z)/22:5(7Z,10Z,13Z,16Z,19Z)/22:5(7Z,10Z,13Z,16Z,19Z)) (SMP0077397); Cardiolipin Biosynthesis CL(16:0/18:1(11Z)/22:6(4Z,7Z,10Z,13Z,16Z,19Z)/16:0) (SMP0077398); Cardiolipin Biosynthesis CL(16:0/18:1(11Z)/22:6(4Z,7Z,10Z,13Z,16Z,19Z)/18:1(11Z)) (SMP0077399); Cardiolipin Biosynthesis CL(16:0/18:1(11Z)/22:6(4Z,7Z,10Z,13Z,16Z,19Z)/18:1(9Z)) (SMP0077400); Cardiolipin Biosynthesis CL(16:0/18:1(11Z)/22:6(4Z,7Z,10Z,13Z,16Z,19Z)/22:6(4Z,7Z,10Z,13Z,16Z,19Z)) (SMP0077401); Cardiolipin Biosynthesis CL(16:0/18:1(9Z)/16:0/18:1(9Z)) (SMP0077402); Cardiolipin Biosynthesis CL(16:0/18:1(9Z)/16:0/18:2(9Z,12Z)) (SMP0077403); Cardiolipin Biosynthesis CL(16:0/18:1(9Z)/16:0/20:4(5Z,8Z,11Z,14Z)) (SMP0077404); Cardiolipin Biosynthesis CL(16:0/18:1(9Z)/16:0/22:5(4Z,7Z,10Z,13Z,16Z)) (SMP0077405); Cardiolipin Biosynthesis CL(16:0/18:1(9Z)/16:0/22:5(7Z,10Z,13Z,16Z,19Z)) (SMP0077406); Cardiolipin Biosynthesis CL(16:0/18:1(9Z)/16:0/22:6(4Z,7Z,10Z,13Z,16Z,19Z)) (SMP0077407); Cardiolipin Biosynthesis CL(16:0/18:1(9Z)/16:1(9Z)/16:0) (SMP0077408); Cardiolipin Biosynthesis CL(16:0/18:1(9Z)/16:1(9Z)/16:1(9Z)) (SMP0077409); Cardiolipin Biosynthesis CL(16:0/18:1(9Z)/16:1(9Z)/18:1(11Z)) (SMP0077410); Cardiolipin Biosynthesis CL(16:0/18:1(9Z)/16:1(9Z)/18:1(9Z)) (SMP0077411); Cardiolipin Biosynthesis CL(16:0/18:1(9Z)/18:0/16:0) (SMP0077412); Cardiolipin Biosynthesis CL(16:0/18:1(9Z)/18:0/18:0) (SMP0077413); Cardiolipin Biosynthesis CL(16:0/18:1(9Z)/18:0/18:1(11Z)) (SMP0077414); Cardiolipin Biosynthesis CL(16:0/18:1(9Z)/18:0/18:1(9Z)) (SMP0077415); Cardiolipin Biosynthesis CL(16:0/18:1(9Z)/18:1(11Z)/16:0) (SMP0077416); Cardiolipin Biosynthesis CL(16:0/18:1(9Z)/18:1(11Z)/16:1(9Z)) (SMP0077417); Cardiolipin Biosynthesis CL(16:0/18:1(9Z)/18:1(11Z)/18:0) (SMP0077418); Cardiolipin Biosynthesis CL(16:0/18:1(9Z)/18:1(11Z)/18:1(11Z)) (SMP0077419); Cardiolipin Biosynthesis CL(16:0/18:1(9Z)/18:1(11Z)/18:1(9Z)) (SMP0077420); Cardiolipin Biosynthesis CL(16:0/18:1(9Z)/18:1(11Z)/18:2(9Z,12Z)) (SMP0077421); Cardiolipin Biosynthesis CL(16:0/18:1(9Z)/18:1(11Z)/20:4(5Z,8Z,11Z,14Z)) (SMP0077422); Cardiolipin Biosynthesis CL(16:0/18:1(9Z)/18:1(11Z)/22:5(4Z,7Z,10Z,13Z,16Z)) (SMP0077423); Cardiolipin Biosynthesis CL(16:0/18:1(9Z)/18:1(11Z)/22:5(7Z,10Z,13Z,16Z,19Z)) (SMP0077424); Cardiolipin Biosynthesis CL(16:0/18:1(9Z)/18:1(11Z)/22:6(4Z,7Z,10Z,13Z,16Z,19Z)) (SMP0077425); Cardiolipin Biosynthesis CL(16:0/18:1(9Z)/18:1(9Z)/16:0) (SMP0077426); Cardiolipin Biosynthesis CL(16:0/18:1(9Z)/18:1(9Z)/16:1(9Z)) (SMP0077427); Cardiolipin Biosynthesis CL(16:0/18:1(9Z)/18:1(9Z)/18:0) (SMP0077428); Cardiolipin Biosynthesis CL(16:0/18:1(9Z)/18:1(9Z)/18:1(11Z)) (SMP0077429); Cardiolipin Biosynthesis CL(16:0/18:1(9Z)/18:1(9Z)/18:1(9Z)) (SMP0077430); Cardiolipin Biosynthesis CL(16:0/18:1(9Z)/18:1(9Z)/18:2(9Z,12Z)) (SMP0077431); Cardiolipin Biosynthesis CL(16:0/18:1(9Z)/18:1(9Z)/20:4(5Z,8Z,11Z,14Z)) (SMP0077432); Cardiolipin Biosynthesis CL(16:0/18:1(9Z)/18:1(9Z)/22:5(4Z,7Z,10Z,13Z,16Z)) (SMP0077433); Cardiolipin Biosynthesis CL(16:0/18:1(9Z)/18:1(9Z)/22:5(7Z,10Z,13Z,16Z,19Z)) (SMP0077434); Cardiolipin Biosynthesis CL(16:0/18:1(9Z)/18:1(9Z)/22:6(4Z,7Z,10Z,13Z,16Z,19Z)) (SMP0077435); Cardiolipin Biosynthesis CL(16:0/18:1(9Z)/18:2(9Z,12Z)/16:0) (SMP0077436); Cardiolipin Biosynthesis CL(16:0/18:1(9Z)/18:2(9Z,12Z)/18:1(11Z)) (SMP0077437); Cardiolipin Biosynthesis CL(16:0/18:1(9Z)/18:2(9Z,12Z)/18:1(9Z)) (SMP0077438); Cardiolipin Biosynthesis CL(16:0/18:1(9Z)/18:2(9Z,12Z)/18:2(9Z,12Z)) (SMP0077439); Cardiolipin Biosynthesis CL(16:0/18:1(9Z)/20:4(5Z,8Z,11Z,14Z)/16:0) (SMP0077440); Cardiolipin Biosynthesis CL(16:0/18:1(9Z)/20:4(5Z,8Z,11Z,14Z)/18:1(11Z)) (SMP0077441); Cardiolipin Biosynthesis CL(16:0/18:1(9Z)/20:4(5Z,8Z,11Z,14Z)/18:1(9Z)) (SMP0077442); Cardiolipin Biosynthesis CL(16:0/18:1(9Z)/20:4(5Z,8Z,11Z,14Z)/20:4(5Z,8Z,11Z,14Z)) (SMP0077443); Cardiolipin Biosynthesis CL(16:0/18:1(9Z)/22:5(4Z,7Z,10Z,13Z,16Z)/16:0) (SMP0077444); Cardiolipin Biosynthesis CL(16:0/18:1(9Z)/22:5(4Z,7Z,10Z,13Z,16Z)/18:1(11Z)) (SMP0077445); Cardiolipin Biosynthesis CL(16:0/18:1(9Z)/22:5(4Z,7Z,10Z,13Z,16Z)/18:1(9Z)) (SMP0077446); Cardiolipin Biosynthesis CL(16:0/18:1(9Z)/22:5(4Z,7Z,10Z,13Z,16Z)/22:5(4Z,7Z,10Z,13Z,16Z)) (SMP0077447); Cardiolipin Biosynthesis CL(16:0/18:1(9Z)/22:5(4Z,7Z,10Z,13Z,16Z)/22:5(7Z,10Z,13Z,16Z,19Z)) (SMP0077448); Cardiolipin Biosynthesis CL(16:0/18:1(9Z)/22:5(7Z,10Z,13Z,16Z,19Z)/16:0) (SMP0077449); Cardiolipin Biosynthesis CL(16:0/18:1(9Z)/22:5(7Z,10Z,13Z,16Z,19Z)/18:1(11Z)) (SMP0077450); Cardiolipin Biosynthesis CL(16:0/18:1(9Z)/22:5(7Z,10Z,13Z,16Z,19Z)/18:1(9Z)) (SMP0077451); Cardiolipin Biosynthesis CL(16:0/18:1(9Z)/22:5(7Z,10Z,13Z,16Z,19Z)/22:5(4Z,7Z,10Z,13Z,16Z)) (SMP0077452); Cardiolipin Biosynthesis CL(16:0/18:1(9Z)/22:5(7Z,10Z,13Z,16Z,19Z)/22:5(7Z,10Z,13Z,16Z,19Z)) (SMP0077453); Cardiolipin Biosynthesis CL(16:0/18:1(9Z)/22:6(4Z,7Z,10Z,13Z,16Z,19Z)/16:0) (SMP0077454); Cardiolipin Biosynthesis CL(16:0/18:1(9Z)/22:6(4Z,7Z,10Z,13Z,16Z,19Z)/18:1(11Z)) (SMP0077455); Cardiolipin Biosynthesis CL(16:0/18:1(9Z)/22:6(4Z,7Z,10Z,13Z,16Z,19Z)/18:1(9Z)) (SMP0077456); Cardiolipin Biosynthesis CL(16:0/18:1(9Z)/22:6(4Z,7Z,10Z,13Z,16Z,19Z)/22:6(4Z,7Z,10Z,13Z,16Z,19Z)) (SMP0077457); Cardiolipin Biosynthesis CL(16:0/18:2(9Z,12Z)/16:0/18:2(9Z,12Z)) (SMP0077458); Cardiolipin Biosynthesis CL(16:0/18:2(9Z,12Z)/16:0/20:4(5Z,8Z,11Z,14Z)) (SMP0077459); Cardiolipin Biosynthesis CL(16:0/18:2(9Z,12Z)/16:0/22:5(4Z,7Z,10Z,13Z,16Z)) (SMP0077460); Cardiolipin Biosynthesis CL(16:0/18:2(9Z,12Z)/16:0/22:5(7Z,10Z,13Z,16Z,19Z)) (SMP0077461); Cardiolipin Biosynthesis CL(16:0/18:2(9Z,12Z)/16:0/22:6(4Z,7Z,10Z,13Z,16Z,19Z)) (SMP0077462); Cardiolipin Biosynthesis CL(16:0/18:2(9Z,12Z)/16:1(9Z)/16:0) (SMP0077463); Cardiolipin Biosynthesis CL(16:0/18:2(9Z,12Z)/16:1(9Z)/16:1(9Z)) (SMP0077464); Cardiolipin Biosynthesis CL(16:0/18:2(9Z,12Z)/16:1(9Z)/18:2(9Z,12Z)) (SMP0077465); Cardiolipin Biosynthesis CL(16:0/18:2(9Z,12Z)/18:0/16:0) (SMP0077466); Cardiolipin Biosynthesis CL(16:0/18:2(9Z,12Z)/18:0/18:0) (SMP0077467); Cardiolipin Biosynthesis CL(16:0/18:2(9Z,12Z)/18:0/18:2(9Z,12Z)) (SMP0077468); Cardiolipin Biosynthesis CL(16:0/18:2(9Z,12Z)/18:1(11Z)/16:0) (SMP0077469); Cardiolipin Biosynthesis CL(16:0/18:2(9Z,12Z)/18:1(11Z)/18:1(11Z)) (SMP0077470); Cardiolipin Biosynthesis CL(16:0/18:2(9Z,12Z)/18:1(11Z)/18:1(9Z)) (SMP0077471); Cardiolipin Biosynthesis CL(16:0/18:2(9Z,12Z)/18:1(11Z)/18:2(9Z,12Z)) (SMP0077472); Cardiolipin Biosynthesis CL(16:0/18:2(9Z,12Z)/18:1(9Z)/16:0) (SMP0077473); Cardiolipin Biosynthesis CL(16:0/18:2(9Z,12Z)/18:1(9Z)/18:1(11Z)) (SMP0077474); Cardiolipin Biosynthesis CL(16:0/18:2(9Z,12Z)/18:1(9Z)/18:1(9Z)) (SMP0077475); Cardiolipin Biosynthesis CL(16:0/18:2(9Z,12Z)/18:1(9Z)/18:2(9Z,12Z)) (SMP0077476); Cardiolipin Biosynthesis CL(16:0/18:2(9Z,12Z)/18:2(9Z,12Z)/16:0) (SMP0077477); Cardiolipin Biosynthesis CL(16:0/18:2(9Z,12Z)/18:2(9Z,12Z)/16:1(9Z)) (SMP0077478); Cardiolipin Biosynthesis CL(16:0/18:2(9Z,12Z)/18:2(9Z,12Z)/18:0) (SMP0077479); Cardiolipin Biosynthesis CL(16:0/18:2(9Z,12Z)/18:2(9Z,12Z)/18:1(11Z)) (SMP0077480); Cardiolipin Biosynthesis CL(16:0/18:2(9Z,12Z)/18:2(9Z,12Z)/18:1(9Z)) (SMP0077481); Cardiolipin Biosynthesis CL(16:0/18:2(9Z,12Z)/18:2(9Z,12Z)/18:2(9Z,12Z)) (SMP0077482); Cardiolipin Biosynthesis CL(16:0/18:2(9Z,12Z)/18:2(9Z,12Z)/20:4(5Z,8Z,11Z,14Z)) (SMP0077483); Cardiolipin Biosynthesis CL(16:0/18:2(9Z,12Z)/18:2(9Z,12Z)/22:5(4Z,7Z,10Z,13Z,16Z)) (SMP0077484); Cardiolipin Biosynthesis CL(16:0/18:2(9Z,12Z)/18:2(9Z,12Z)/22:5(7Z,10Z,13Z,16Z,19Z)) (SMP0077485); Cardiolipin Biosynthesis CL(16:0/18:2(9Z,12Z)/18:2(9Z,12Z)/22:6(4Z,7Z,10Z,13Z,16Z,19Z)) (SMP0077486); Cardiolipin Biosynthesis CL(16:0/18:2(9Z,12Z)/20:4(5Z,8Z,11Z,14Z)/16:0) (SMP0077487); Cardiolipin Biosynthesis CL(16:0/18:2(9Z,12Z)/20:4(5Z,8Z,11Z,14Z)/18:2(9Z,12Z)) (SMP0077488); Cardiolipin Biosynthesis CL(16:0/18:2(9Z,12Z)/20:4(5Z,8Z,11Z,14Z)/20:4(5Z,8Z,11Z,14Z)) (SMP0077489); Cardiolipin Biosynthesis CL(16:0/18:2(9Z,12Z)/22:5(4Z,7Z,10Z,13Z,16Z)/16:0) (SMP0077490); Cardiolipin Biosynthesis CL(16:0/18:2(9Z,12Z)/22:5(4Z,7Z,10Z,13Z,16Z)/18:2(9Z,12Z)) (SMP0077491); Cardiolipin Biosynthesis CL(16:0/18:2(9Z,12Z)/22:5(4Z,7Z,10Z,13Z,16Z)/22:5(4Z,7Z,10Z,13Z,16Z)) (SMP0077492); Cardiolipin Biosynthesis CL(16:0/18:2(9Z,12Z)/22:5(4Z,7Z,10Z,13Z,16Z)/22:5(7Z,10Z,13Z,16Z,19Z)) (SMP0077493); Cardiolipin Biosynthesis CL(16:0/18:2(9Z,12Z)/22:5(7Z,10Z,13Z,16Z,19Z)/16:0) (SMP0077494); Cardiolipin Biosynthesis CL(16:0/18:2(9Z,12Z)/22:5(7Z,10Z,13Z,16Z,19Z)/18:2(9Z,12Z)) (SMP0077495); Cardiolipin Biosynthesis CL(16:0/18:2(9Z,12Z)/22:5(7Z,10Z,13Z,16Z,19Z)/22:5(4Z,7Z,10Z,13Z,16Z)) (SMP0077496); Cardiolipin Biosynthesis CL(16:0/18:2(9Z,12Z)/22:5(7Z,10Z,13Z,16Z,19Z)/22:5(7Z,10Z,13Z,16Z,19Z)) (SMP0077497); Cardiolipin Biosynthesis CL(16:0/18:2(9Z,12Z)/22:6(4Z,7Z,10Z,13Z,16Z,19Z)/16:0) (SMP0077498); Cardiolipin Biosynthesis CL(16:0/18:2(9Z,12Z)/22:6(4Z,7Z,10Z,13Z,16Z,19Z)/18:2(9Z,12Z)) (SMP0077499); Cardiolipin Biosynthesis CL(16:0/18:2(9Z,12Z)/22:6(4Z,7Z,10Z,13Z,16Z,19Z)/22:6(4Z,7Z,10Z,13Z,16Z,19Z)) (SMP0077500); Cardiolipin Biosynthesis CL(16:0/20:4(5Z,8Z,11Z,14Z)/16:0/20:4(5Z,8Z,11Z,14Z)) (SMP0077501); Cardiolipin Biosynthesis CL(16:0/20:4(5Z,8Z,11Z,14Z)/16:0/22:5(4Z,7Z,10Z,13Z,16Z)) (SMP0077502); Cardiolipin Biosynthesis CL(16:0/20:4(5Z,8Z,11Z,14Z)/16:0/22:5(7Z,10Z,13Z,16Z,19Z)) (SMP0077503); Cardiolipin Biosynthesis CL(16:0/20:4(5Z,8Z,11Z,14Z)/16:0/22:6(4Z,7Z,10Z,13Z,16Z,19Z)) (SMP0077504); Cardiolipin Biosynthesis CL(16:0/20:4(5Z,8Z,11Z,14Z)/16:1(9Z)/16:0) (SMP0077505); Cardiolipin Biosynthesis CL(16:0/20:4(5Z,8Z,11Z,14Z)/16:1(9Z)/16:1(9Z)) (SMP0077506); Cardiolipin Biosynthesis CL(16:0/20:4(5Z,8Z,11Z,14Z)/16:1(9Z)/20:4(5Z,8Z,11Z,14Z)) (SMP0077507); Cardiolipin Biosynthesis CL(16:0/20:4(5Z,8Z,11Z,14Z)/18:0/16:0) (SMP0077508); Cardiolipin Biosynthesis CL(16:0/20:4(5Z,8Z,11Z,14Z)/18:0/18:0) (SMP0077509); Cardiolipin Biosynthesis CL(16:0/20:4(5Z,8Z,11Z,14Z)/18:0/20:4(5Z,8Z,11Z,14Z)) (SMP0077510); Cardiolipin Biosynthesis CL(16:0/20:4(5Z,8Z,11Z,14Z)/18:1(11Z)/16:0) (SMP0077511); Cardiolipin Biosynthesis CL(16:0/20:4(5Z,8Z,11Z,14Z)/18:1(11Z)/18:1(11Z)) (SMP0077512); Cardiolipin Biosynthesis CL(16:0/20:4(5Z,8Z,11Z,14Z)/18:1(11Z)/18:1(9Z)) (SMP0077513); Cardiolipin Biosynthesis CL(16:0/20:4(5Z,8Z,11Z,14Z)/18:1(11Z)/20:4(5Z,8Z,11Z,14Z)) (SMP0077514); Cardiolipin Biosynthesis CL(16:0/20:4(5Z,8Z,11Z,14Z)/18:1(9Z)/16:0) (SMP0077515); Cardiolipin Biosynthesis CL(16:0/20:4(5Z,8Z,11Z,14Z)/18:1(9Z)/18:1(11Z)) (SMP0077516); Cardiolipin Biosynthesis CL(16:0/20:4(5Z,8Z,11Z,14Z)/18:1(9Z)/18:1(9Z)) (SMP0077517); Cardiolipin Biosynthesis CL(16:0/20:4(5Z,8Z,11Z,14Z)/18:1(9Z)/20:4(5Z,8Z,11Z,14Z)) (SMP0077518); Cardiolipin Biosynthesis CL(16:0/20:4(5Z,8Z,11Z,14Z)/18:2(9Z,12Z)/16:0) (SMP0077519); Cardiolipin Biosynthesis CL(16:0/20:4(5Z,8Z,11Z,14Z)/18:2(9Z,12Z)/18:2(9Z,12Z)) (SMP0077520); Cardiolipin Biosynthesis CL(16:0/20:4(5Z,8Z,11Z,14Z)/18:2(9Z,12Z)/20:4(5Z,8Z,11Z,14Z)) (SMP0077521); Cardiolipin Biosynthesis CL(16:0/20:4(5Z,8Z,11Z,14Z)/20:4(5Z,8Z,11Z,14Z)/16:0) (SMP0077522); Cardiolipin Biosynthesis CL(16:0/20:4(5Z,8Z,11Z,14Z)/20:4(5Z,8Z,11Z,14Z)/16:1(9Z)) (SMP0077523); Cardiolipin Biosynthesis CL(16:0/20:4(5Z,8Z,11Z,14Z)/20:4(5Z,8Z,11Z,14Z)/18:0) (SMP0077524); Cardiolipin Biosynthesis CL(16:0/20:4(5Z,8Z,11Z,14Z)/20:4(5Z,8Z,11Z,14Z)/18:1(11Z)) (SMP0077525); Cardiolipin Biosynthesis CL(16:0/20:4(5Z,8Z,11Z,14Z)/20:4(5Z,8Z,11Z,14Z)/18:1(9Z)) (SMP0077526); Cardiolipin Biosynthesis CL(16:0/20:4(5Z,8Z,11Z,14Z)/20:4(5Z,8Z,11Z,14Z)/18:2(9Z,12Z)) (SMP0077527); Cardiolipin Biosynthesis CL(16:0/20:4(5Z,8Z,11Z,14Z)/20:4(5Z,8Z,11Z,14Z)/20:4(5Z,8Z,11Z,14Z)) (SMP0077528); Cardiolipin Biosynthesis CL(16:0/20:4(5Z,8Z,11Z,14Z)/20:4(5Z,8Z,11Z,14Z)/22:5(4Z,7Z,10Z,13Z,16Z)) (SMP0077529); Cardiolipin Biosynthesis CL(16:0/20:4(5Z,8Z,11Z,14Z)/20:4(5Z,8Z,11Z,14Z)/22:5(7Z,10Z,13Z,16Z,19Z)) (SMP0077530); Cardiolipin Biosynthesis CL(16:0/20:4(5Z,8Z,11Z,14Z)/20:4(5Z,8Z,11Z,14Z)/22:6(4Z,7Z,10Z,13Z,16Z,19Z)) (SMP0077531); Cardiolipin Biosynthesis CL(16:0/20:4(5Z,8Z,11Z,14Z)/22:5(4Z,7Z,10Z,13Z,16Z)/16:0) (SMP0077532); Cardiolipin Biosynthesis CL(16:0/20:4(5Z,8Z,11Z,14Z)/22:5(4Z,7Z,10Z,13Z,16Z)/20:4(5Z,8Z,11Z,14Z)) (SMP0077533); Cardiolipin Biosynthesis CL(16:0/20:4(5Z,8Z,11Z,14Z)/22:5(4Z,7Z,10Z,13Z,16Z)/22:5(4Z,7Z,10Z,13Z,16Z)) (SMP0077534); Cardiolipin Biosynthesis CL(16:0/20:4(5Z,8Z,11Z,14Z)/22:5(4Z,7Z,10Z,13Z,16Z)/22:5(7Z,10Z,13Z,16Z,19Z)) (SMP0077535); Cardiolipin Biosynthesis CL(16:0/20:4(5Z,8Z,11Z,14Z)/22:5(7Z,10Z,13Z,16Z,19Z)/16:0) (SMP0077536); Cardiolipin Biosynthesis CL(16:0/20:4(5Z,8Z,11Z,14Z)/22:5(7Z,10Z,13Z,16Z,19Z)/20:4(5Z,8Z,11Z,14Z)) (SMP0077537); Cardiolipin Biosynthesis CL(16:0/20:4(5Z,8Z,11Z,14Z)/22:5(7Z,10Z,13Z,16Z,19Z)/22:5(4Z,7Z,10Z,13Z,16Z)) (SMP0077538); Cardiolipin Biosynthesis CL(16:0/20:4(5Z,8Z,11Z,14Z)/22:5(7Z,10Z,13Z,16Z,19Z)/22:5(7Z,10Z,13Z,16Z,19Z)) (SMP0077539); Cardiolipin Biosynthesis CL(16:0/20:4(5Z,8Z,11Z,14Z)/22:6(4Z,7Z,10Z,13Z,16Z,19Z)/16:0) (SMP0077540); Cardiolipin Biosynthesis CL(16:0/20:4(5Z,8Z,11Z,14Z)/22:6(4Z,7Z,10Z,13Z,16Z,19Z)/20:4(5Z,8Z,11Z,14Z)) (SMP0077541); Cardiolipin Biosynthesis CL(16:0/20:4(5Z,8Z,11Z,14Z)/22:6(4Z,7Z,10Z,13Z,16Z,19Z)/22:6(4Z,7Z,10Z,13Z,16Z,19Z)) (SMP0077542); Cardiolipin Biosynthesis CL(16:0/22:5(4Z,7Z,10Z,13Z,16Z)/16:0/22:5(4Z,7Z,10Z,13Z,16Z)) (SMP0077543); Cardiolipin Biosynthesis CL(16:0/22:5(4Z,7Z,10Z,13Z,16Z)/16:0/22:5(7Z,10Z,13Z,16Z,19Z)) (SMP0077544); Cardiolipin Biosynthesis CL(16:0/22:5(4Z,7Z,10Z,13Z,16Z)/16:0/22:6(4Z,7Z,10Z,13Z,16Z,19Z)) (SMP0077545); Cardiolipin Biosynthesis CL(16:0/22:5(4Z,7Z,10Z,13Z,16Z)/16:1(9Z)/16:0) (SMP0077546); Cardiolipin Biosynthesis CL(16:0/22:5(4Z,7Z,10Z,13Z,16Z)/16:1(9Z)/16:1(9Z)) (SMP0077547); Cardiolipin Biosynthesis CL(16:0/22:5(4Z,7Z,10Z,13Z,16Z)/16:1(9Z)/22:5(4Z,7Z,10Z,13Z,16Z)) (SMP0077548); Cardiolipin Biosynthesis CL(16:0/22:5(4Z,7Z,10Z,13Z,16Z)/16:1(9Z)/22:5(7Z,10Z,13Z,16Z,19Z)) (SMP0077549); Cardiolipin Biosynthesis CL(16:0/22:5(4Z,7Z,10Z,13Z,16Z)/18:0/16:0) (SMP0077550); Cardiolipin Biosynthesis CL(16:0/22:5(4Z,7Z,10Z,13Z,16Z)/18:0/18:0) (SMP0077551); Cardiolipin Biosynthesis CL(16:0/22:5(4Z,7Z,10Z,13Z,16Z)/18:0/22:5(4Z,7Z,10Z,13Z,16Z)) (SMP0077552); Cardiolipin Biosynthesis CL(16:0/22:5(4Z,7Z,10Z,13Z,16Z)/18:0/22:5(7Z,10Z,13Z,16Z,19Z)) (SMP0077553); Cardiolipin Biosynthesis CL(16:0/22:5(4Z,7Z,10Z,13Z,16Z)/18:1(11Z)/16:0) (SMP0077554); Cardiolipin Biosynthesis CL(16:0/22:5(4Z,7Z,10Z,13Z,16Z)/18:1(11Z)/18:1(11Z)) (SMP0077555); Cardiolipin Biosynthesis CL(16:0/22:5(4Z,7Z,10Z,13Z,16Z)/18:1(11Z)/18:1(9Z)) (SMP0077556); Cardiolipin Biosynthesis CL(16:0/22:5(4Z,7Z,10Z,13Z,16Z)/18:1(11Z)/22:5(4Z,7Z,10Z,13Z,16Z)) (SMP0077557); Cardiolipin Biosynthesis CL(16:0/22:5(4Z,7Z,10Z,13Z,16Z)/18:1(11Z)/22:5(7Z,10Z,13Z,16Z,19Z)) (SMP0077558); Cardiolipin Biosynthesis CL(16:0/22:5(4Z,7Z,10Z,13Z,16Z)/18:1(9Z)/16:0) (SMP0077559); Cardiolipin Biosynthesis CL(16:0/22:5(4Z,7Z,10Z,13Z,16Z)/18:1(9Z)/18:1(11Z)) (SMP0077560); Cardiolipin Biosynthesis CL(16:0/22:5(4Z,7Z,10Z,13Z,16Z)/18:1(9Z)/18:1(9Z)) (SMP0077561); Cardiolipin Biosynthesis CL(16:0/22:5(4Z,7Z,10Z,13Z,16Z)/18:1(9Z)/22:5(4Z,7Z,10Z,13Z,16Z)) (SMP0077562); Cardiolipin Biosynthesis CL(16:0/22:5(4Z,7Z,10Z,13Z,16Z)/18:1(9Z)/22:5(7Z,10Z,13Z,16Z,19Z)) (SMP0077563); Cardiolipin Biosynthesis CL(16:0/22:5(4Z,7Z,10Z,13Z,16Z)/18:2(9Z,12Z)/16:0) (SMP0077564); Cardiolipin Biosynthesis CL(16:0/22:5(4Z,7Z,10Z,13Z,16Z)/18:2(9Z,12Z)/18:2(9Z,12Z)) (SMP0077565); Cardiolipin Biosynthesis CL(16:0/22:5(4Z,7Z,10Z,13Z,16Z)/18:2(9Z,12Z)/22:5(4Z,7Z,10Z,13Z,16Z)) (SMP0077566); Cardiolipin Biosynthesis CL(16:0/22:5(4Z,7Z,10Z,13Z,16Z)/18:2(9Z,12Z)/22:5(7Z,10Z,13Z,16Z,19Z)) (SMP0077567); Cardiolipin Biosynthesis CL(16:0/22:5(4Z,7Z,10Z,13Z,16Z)/20:4(5Z,8Z,11Z,14Z)/16:0) (SMP0077568); Cardiolipin Biosynthesis CL(16:0/22:5(4Z,7Z,10Z,13Z,16Z)/20:4(5Z,8Z,11Z,14Z)/20:4(5Z,8Z,11Z,14Z)) (SMP0077569); Cardiolipin Biosynthesis CL(16:0/22:5(4Z,7Z,10Z,13Z,16Z)/20:4(5Z,8Z,11Z,14Z)/22:5(4Z,7Z,10Z,13Z,16Z)) (SMP0077570); Cardiolipin Biosynthesis CL(16:0/22:5(4Z,7Z,10Z,13Z,16Z)/20:4(5Z,8Z,11Z,14Z)/22:5(7Z,10Z,13Z,16Z,19Z)) (SMP0077571); Cardiolipin Biosynthesis CL(16:0/22:5(4Z,7Z,10Z,13Z,16Z)/22:5(4Z,7Z,10Z,13Z,16Z)/16:0) (SMP0077572); Cardiolipin Biosynthesis CL(16:0/22:5(4Z,7Z,10Z,13Z,16Z)/22:5(4Z,7Z,10Z,13Z,16Z)/16:1(9Z)) (SMP0077573); Cardiolipin Biosynthesis CL(16:0/22:5(4Z,7Z,10Z,13Z,16Z)/22:5(4Z,7Z,10Z,13Z,16Z)/18:0) (SMP0077574); Cardiolipin Biosynthesis CL(16:0/22:5(4Z,7Z,10Z,13Z,16Z)/22:5(4Z,7Z,10Z,13Z,16Z)/18:1(11Z)) (SMP0077575); Cardiolipin Biosynthesis CL(16:0/22:5(4Z,7Z,10Z,13Z,16Z)/22:5(4Z,7Z,10Z,13Z,16Z)/18:1(9Z)) (SMP0077576); Cardiolipin Biosynthesis CL(16:0/22:5(4Z,7Z,10Z,13Z,16Z)/22:5(4Z,7Z,10Z,13Z,16Z)/18:2(9Z,12Z)) (SMP0077577); Cardiolipin Biosynthesis CL(16:0/22:5(4Z,7Z,10Z,13Z,16Z)/22:5(4Z,7Z,10Z,13Z,16Z)/20:4(5Z,8Z,11Z,14Z)) (SMP0077578); Cardiolipin Biosynthesis CL(16:0/22:5(4Z,7Z,10Z,13Z,16Z)/22:5(4Z,7Z,10Z,13Z,16Z)/22:5(4Z,7Z,10Z,13Z,16Z)) (SMP0077579); Cardiolipin Biosynthesis CL(16:0/22:5(4Z,7Z,10Z,13Z,16Z)/22:5(4Z,7Z,10Z,13Z,16Z)/22:5(7Z,10Z,13Z,16Z,19Z)) (SMP0077580); Cardiolipin Biosynthesis CL(16:0/22:5(4Z,7Z,10Z,13Z,16Z)/22:5(4Z,7Z,10Z,13Z,16Z)/22:6(4Z,7Z,10Z,13Z,16Z,19Z)) (SMP0077581); Cardiolipin Biosynthesis CL(16:0/22:5(4Z,7Z,10Z,13Z,16Z)/22:5(7Z,10Z,13Z,16Z,19Z)/16:0) (SMP0077582); Cardiolipin Biosynthesis CL(16:0/22:5(4Z,7Z,10Z,13Z,16Z)/22:5(7Z,10Z,13Z,16Z,19Z)/16:1(9Z)) (SMP0077583); Cardiolipin Biosynthesis CL(16:0/22:5(4Z,7Z,10Z,13Z,16Z)/22:5(7Z,10Z,13Z,16Z,19Z)/18:0) (SMP0077584); Cardiolipin Biosynthesis CL(16:0/22:5(4Z,7Z,10Z,13Z,16Z)/22:5(7Z,10Z,13Z,16Z,19Z)/18:1(11Z)) (SMP0077585); Cardiolipin Biosynthesis CL(16:0/22:5(4Z,7Z,10Z,13Z,16Z)/22:5(7Z,10Z,13Z,16Z,19Z)/18:1(9Z)) (SMP0077586); Cardiolipin Biosynthesis CL(16:0/22:5(4Z,7Z,10Z,13Z,16Z)/22:5(7Z,10Z,13Z,16Z,19Z)/18:2(9Z,12Z)) (SMP0077587); Cardiolipin Biosynthesis CL(16:0/22:5(4Z,7Z,10Z,13Z,16Z)/22:5(7Z,10Z,13Z,16Z,19Z)/20:4(5Z,8Z,11Z,14Z)) (SMP0077588); Cardiolipin Biosynthesis CL(16:0/22:5(4Z,7Z,10Z,13Z,16Z)/22:5(7Z,10Z,13Z,16Z,19Z)/22:5(4Z,7Z,10Z,13Z,16Z)) (SMP0077589); Cardiolipin Biosynthesis CL(16:0/22:5(4Z,7Z,10Z,13Z,16Z)/22:5(7Z,10Z,13Z,16Z,19Z)/22:5(7Z,10Z,13Z,16Z,19Z)) (SMP0077590); Cardiolipin Biosynthesis CL(16:0/22:5(4Z,7Z,10Z,13Z,16Z)/22:5(7Z,10Z,13Z,16Z,19Z)/22:6(4Z,7Z,10Z,13Z,16Z,19Z)) (SMP0077592); Cardiolipin Biosynthesis CL(16:0/22:5(4Z,7Z,10Z,13Z,16Z)/22:6(4Z,7Z,10Z,13Z,16Z,19Z)/16:0) (SMP0077593); Cardiolipin Biosynthesis CL(16:0/22:5(4Z,7Z,10Z,13Z,16Z)/22:6(4Z,7Z,10Z,13Z,16Z,19Z)/22:5(4Z,7Z,10Z,13Z,16Z)) (SMP0077594); Cardiolipin Biosynthesis CL(16:0/22:5(4Z,7Z,10Z,13Z,16Z)/22:6(4Z,7Z,10Z,13Z,16Z,19Z)/22:5(7Z,10Z,13Z,16Z,19Z)) (SMP0077595); Cardiolipin Biosynthesis CL(16:0/22:5(4Z,7Z,10Z,13Z,16Z)/22:6(4Z,7Z,10Z,13Z,16Z,19Z)/22:6(4Z,7Z,10Z,13Z,16Z,19Z)) (SMP0077596); Cardiolipin Biosynthesis CL(16:0/22:5(7Z,10Z,13Z,16Z,19Z)/16:0/22:5(7Z,10Z,13Z,16Z,19Z)) (SMP0077597); Cardiolipin Biosynthesis CL(16:0/22:5(7Z,10Z,13Z,16Z,19Z)/16:0/22:6(4Z,7Z,10Z,13Z,16Z,19Z)) (SMP0077598); Cardiolipin Biosynthesis CL(16:0/22:5(7Z,10Z,13Z,16Z,19Z)/16:1(9Z)/16:0) (SMP0077599); Cardiolipin Biosynthesis CL(16:0/22:5(7Z,10Z,13Z,16Z,19Z)/16:1(9Z)/16:1(9Z)) (SMP0077600); Cardiolipin Biosynthesis CL(16:0/22:5(7Z,10Z,13Z,16Z,19Z)/16:1(9Z)/22:5(4Z,7Z,10Z,13Z,16Z)) (SMP0077601); Cardiolipin Biosynthesis CL(16:0/22:5(7Z,10Z,13Z,16Z,19Z)/16:1(9Z)/22:5(7Z,10Z,13Z,16Z,19Z)) (SMP0077602); Cardiolipin Biosynthesis CL(16:0/22:5(7Z,10Z,13Z,16Z,19Z)/18:0/16:0) (SMP0077603); Cardiolipin Biosynthesis CL(16:0/22:5(7Z,10Z,13Z,16Z,19Z)/18:0/18:0) (SMP0077604); Cardiolipin Biosynthesis CL(16:0/22:5(7Z,10Z,13Z,16Z,19Z)/18:0/22:5(4Z,7Z,10Z,13Z,16Z)) (SMP0077605); Cardiolipin Biosynthesis CL(16:0/22:5(7Z,10Z,13Z,16Z,19Z)/18:0/22:5(7Z,10Z,13Z,16Z,19Z)) (SMP0077606); Cardiolipin Biosynthesis CL(16:0/22:5(7Z,10Z,13Z,16Z,19Z)/18:1(11Z)/16:0) (SMP0077607); Cardiolipin Biosynthesis CL(16:0/22:5(7Z,10Z,13Z,16Z,19Z)/18:1(11Z)/18:1(11Z)) (SMP0077608); Cardiolipin Biosynthesis CL(16:0/22:5(7Z,10Z,13Z,16Z,19Z)/18:1(11Z)/18:1(9Z)) (SMP0077609); Cardiolipin Biosynthesis CL(16:0/22:5(7Z,10Z,13Z,16Z,19Z)/18:1(11Z)/22:5(4Z,7Z,10Z,13Z,16Z)) (SMP0077610); Cardiolipin Biosynthesis CL(16:0/22:5(7Z,10Z,13Z,16Z,19Z)/18:1(11Z)/22:5(7Z,10Z,13Z,16Z,19Z)) (SMP0077611); Cardiolipin Biosynthesis CL(16:0/22:5(7Z,10Z,13Z,16Z,19Z)/18:1(9Z)/16:0) (SMP0077612); Cardiolipin Biosynthesis CL(16:0/22:5(7Z,10Z,13Z,16Z,19Z)/18:1(9Z)/18:1(11Z)) (SMP0077613); Cardiolipin Biosynthesis CL(16:0/22:5(7Z,10Z,13Z,16Z,19Z)/18:1(9Z)/18:1(9Z)) (SMP0077614); Cardiolipin Biosynthesis CL(16:0/22:5(7Z,10Z,13Z,16Z,19Z)/18:1(9Z)/22:5(4Z,7Z,10Z,13Z,16Z)) (SMP0077615); Cardiolipin Biosynthesis CL(16:0/22:5(7Z,10Z,13Z,16Z,19Z)/18:1(9Z)/22:5(7Z,10Z,13Z,16Z,19Z)) (SMP0077616); Cardiolipin Biosynthesis CL(16:0/22:5(7Z,10Z,13Z,16Z,19Z)/18:2(9Z,12Z)/16:0) (SMP0077617); Cardiolipin Biosynthesis CL(16:0/22:5(7Z,10Z,13Z,16Z,19Z)/18:2(9Z,12Z)/18:2(9Z,12Z)) (SMP0077618); Cardiolipin Biosynthesis CL(16:0/22:5(7Z,10Z,13Z,16Z,19Z)/18:2(9Z,12Z)/22:5(4Z,7Z,10Z,13Z,16Z)) (SMP0077619); Cardiolipin Biosynthesis CL(16:0/22:5(7Z,10Z,13Z,16Z,19Z)/18:2(9Z,12Z)/22:5(7Z,10Z,13Z,16Z,19Z)) (SMP0077620); Cardiolipin Biosynthesis CL(16:0/22:5(7Z,10Z,13Z,16Z,19Z)/20:4(5Z,8Z,11Z,14Z)/16:0) (SMP0077621); Cardiolipin Biosynthesis CL(16:0/22:5(7Z,10Z,13Z,16Z,19Z)/20:4(5Z,8Z,11Z,14Z)/20:4(5Z,8Z,11Z,14Z)) (SMP0077622); Cardiolipin Biosynthesis CL(16:0/22:5(7Z,10Z,13Z,16Z,19Z)/20:4(5Z,8Z,11Z,14Z)/22:5(4Z,7Z,10Z,13Z,16Z)) (SMP0077623); Cardiolipin Biosynthesis CL(16:0/22:5(7Z,10Z,13Z,16Z,19Z)/20:4(5Z,8Z,11Z,14Z)/22:5(7Z,10Z,13Z,16Z,19Z)) (SMP0077624); Cardiolipin Biosynthesis CL(16:0/22:5(7Z,10Z,13Z,16Z,19Z)/22:5(4Z,7Z,10Z,13Z,16Z)/16:0) (SMP0077625); Cardiolipin Biosynthesis CL(16:0/22:5(7Z,10Z,13Z,16Z,19Z)/22:5(4Z,7Z,10Z,13Z,16Z)/16:1(9Z)) (SMP0077626); Cardiolipin Biosynthesis CL(16:0/22:5(7Z,10Z,13Z,16Z,19Z)/22:5(4Z,7Z,10Z,13Z,16Z)/18:0) (SMP0077627); Cardiolipin Biosynthesis CL(16:0/22:5(7Z,10Z,13Z,16Z,19Z)/22:5(4Z,7Z,10Z,13Z,16Z)/18:1(11Z)) (SMP0077628); Cardiolipin Biosynthesis CL(16:0/22:5(7Z,10Z,13Z,16Z,19Z)/22:5(4Z,7Z,10Z,13Z,16Z)/18:1(9Z)) (SMP0077629); Cardiolipin Biosynthesis CL(16:0/22:5(7Z,10Z,13Z,16Z,19Z)/22:5(4Z,7Z,10Z,13Z,16Z)/18:2(9Z,12Z)) (SMP0077630); Cardiolipin Biosynthesis CL(16:0/22:5(7Z,10Z,13Z,16Z,19Z)/22:5(4Z,7Z,10Z,13Z,16Z)/20:4(5Z,8Z,11Z,14Z)) (SMP0077631)